GDP-L-fucose biosynthesis I (from GDP-D-mannose)

Organism: Arabidopsis thaliana
Source: AraCyc PMN 17

Identifier: PWY-66
Pathway class: GDP-sugar Biosynthesis
Linked pathways: GDP-α-D-mannose -> GDP-mannose biosynthesis
References: PMID 12881408

Summary:
Supporting evidence for this pathway in Arabidopsis thaliana col: Enzyme(s) that catalyzes one or more of the key reactions in this pathway were predicted in Arabidopsis thaliana col. Summary from MetaCyc: General Background L-fucopyranose is an important monosaccharide found in a diverse array of organisms. It is a carbohydrate component of bacterial lipopolysaccharides, mammalian and plant glycoproteins (such as the human antigenic glycoproteins or glycolipids of erythrocyte membranes) and various plant cell wall polysaccharides. It is found in xyloglucans and rhamnogalacturonans I and II. Fucosylation is performed by fucosyltransferases which require the activated form GDP-β-L-fucose (GDP-Fuc) as the donor substrate. The formation of GDP-β-L-fucose occurs via two routes: a) a de novo synthesis route from GDP-α-D-mannose (this pathway), and b) a salvage pathway leading to the formation of UDP-Fuc from free L-fucopyranose (GDP-L-fucose biosynthesis II (from L-fucose)). Key Notes on the Enzymes: The de novo synthesis of GDP-Fuc from GDP-D-mannose (GDP-Man) comprises three catalytic steps: a 4,6-dehydration, a 3,5-epimerization, and a 4-reduction. The first reaction step is catalyzed by GDP-mannose 4,6-dehydratase, which involved the formation of the intermediate GDP-4-dehydro-α-D-rhamnose. In Arabidopsis thaliana, the AT3G51160.1 encodes a protein which was shown to possess this catalytic activity. In bacteria (Escherichia coli), fungi (Mortierella alpina), plants (Arabidopsis thaliana) and humans, the second and third reactions steps have been shown to be catalyzed by a single bifunctional polypeptide: GDP-L-fucose synthase [PMID 12881408, 9525924, 8910301, 20035716]. The coexpression of Arabidopsis thaliana AT3G51160.1 and GER1 (encoding for GDP-4-keto-6-deoxymannose-3,5-epimerase-4-reductase) genes in yeast cells led to the production of GDP-Fuc from GDP-Man [PMID 12881408].

Reaction steps:
1. GDP-α-D-mannose => GDP-4-dehydro-α-D-rhamnose + H2O (EC 4.2.1.47; GDPMANDEHYDRA-RXN)
   enzyme: GDP-mannose 4,6-dehydratase, encoded by AT3G51160.1, AT5G66280
2. GDP-4-dehydro-α-D-rhamnose => GDP-4-dehydro-6-deoxy-β-L-galactose (EC 5; FCLEPIM-RXN)
   no enzyme is linked to this step in the database
3. GDP-4-dehydro-6-deoxy-β-L-galactose + NADPH + H+ => GDP-β-L-fucose + NADP+ (EC 1; FCLREDUCT-RXN)
   no enzyme is linked to this step in the database

Genes (4): MUR1, GMD1, GER1, GER2
